Organism: Arabidopsis thaliana
Source: PlantGSEA

Genes (317):
ACD1, ACD32.1, ACD6, AHP4, ALDH11A3, AMY3, ANK, AOC1, APE2, APL1, AT14A, AT1G07050, AT1G07280, AT1G07440, AT1G09310, AT1G12845, AT1G21670, AT1G22690, AT1G23130, AT1G29670, AT1G31690, AT1G32470, AT1G33811, AT1G35710, AT1G49750,
AT1G51090, AT1G51400, AT1G51805, AT1G52000, AT1G52220, AT1G53870, AT1G56300, AT1G62630, AT1G62780, AT1G64360, AT1G65230, AT1G67860, AT1G67865, AT1G68600, AT1G70820, AT1G71500, AT1G75460, AT1G75900, AT1G76450, AT1G76960, AT2G01870, AT2G03420, AT2G03550, AT2G05310, AT2G10940,
AT2G15960, AT2G25510, AT2G26500, AT2G29290, AT2G31040, AT2G32160, AT2G32880, AT2G34810, AT2G37660, AT2G39850, AT2G39920, AT2G41090, AT2G42220, AT2G43530, AT2G43550, AT2G43560, AT2G45180, AT3G05730, AT3G16670, AT3G22210, AT3G28220, AT3G47070, AT3G47250, AT3G48200, AT3G48420,
AT3G51510, AT3G61870, AT3G62550, AT4G00780, AT4G01130, AT4G01150, AT4G02530, AT4G10060, AT4G12280, AT4G13840, AT4G16146, AT4G17470, AT4G18810, AT4G19390, AT4G19530, AT4G21650, AT4G22490, AT4G24350, AT4G29030, AT4G30650, AT4G32340, AT4G34950, AT4G39970, AT5G02160, AT5G02940,
AT5G10760, AT5G14920, AT5G23240, AT5G27280, AT5G38520, AT5G38980, AT5G43440, AT5G43450, AT5G44580, AT5G52780, AT5G53490, AT5G55220, AT5G55450, AT5G58570, AT5G59130, AT5G62360, ATPC1, ATPD, atpF, BAM5, BGLU18, BGLU33, BGLU44, BGLU8, CA1,
CA2, CAB3, CaS, CCL, CDSP32, CER1, CHL, CHUP1, CIPK9, CLH1, COR15A, COR15B, COR27, COR413IM1, CORI3, CP12-2, CRB, CRR7, CSP41A, CT-BMY, CWLP, CYP706A5, CYP71B19, CYP71B4, CYP76C1,
CYP89A9, DIN11, DPE1, DRT112, ECS1, ELI3-1, emb2394, ENH1, ER, ESM1, ESP, FBA1, FBA2, FBA5, FDH, Fes1B, FKBP13, FNR1, FNR2, FRO6, FRO8, GAPA, GAPA-2, GAPB, GASA6,
GDCH, GER1, GER3, GLU1, GOX2, GRP-3, GRP3S, HCEF1, HCF136, HPL1, HPR, JAL23, LDA, LHCA1, LHCA2, LHCA3, Lhca5, Lhca6, LHCB4.1, LHCB4.2, LHCB5, LHCB6, LIL3:1, LOX2, LP1,
LQY1, LrgB, LTI78, LTL1, LURP1, LYK3, MAP1C, MBP1, MES10, MLP28, MLP423, MLP43, ndhJ, ndhK, NdhL, NdhN, NdhO, NPQ1, NPQ4, NRT1.7, NYC1, OEP16-1, OEP6, PCB2, PCC1,
PETC, PETE1, PGLP1, PHS1, PHS2, PIFI, PIP2E, PMDH2, PnsB1, PnsB3, PnsB4, PnsB5, PnsL1, PnsL2, POR C, PORB, PPL1, PR5, PRK, PRP4, PRR3, PRXQ, psaA, PSAD-1, PSAD-2,
PSAE-1, PSAE-2, PSAF, PSAG, PSAH-1, PSAH2, PSAK, PSAL, PSAN, PSAO, PSB27, psbA, psbC, psbD, PSBO1, PSBO2, PSBP-1, PSBQ-2, PSBQA, PSBR, PSBTN, PSBW, PSBX, PSBY, PSI-P,
PSRP3/1, PTAC16, PWD, RAB18, RBCS1A, RbcX1, RCA, RD20, RGF9, RK1, RK3, RLM3, RP1, RPP4, SBPASE, SCPL13, SEX1, SEX4, SHM1, SIG4, SNG1, SPL3, SSL4, SVL2, SWEET11,
SWEET12, TAPX, TGG2, THI1, THIC, TL29, TLP18.3, TROL, TRX-M4, TRXF1, TSA1, UGT76E11, UGT84A3, UGT85A5, VSP1, WAK1, WCRKC1

Gene set: WILSON_NMF_CLUSTER_6
Pathogen activated. Clusters defined by non-negative matrix factorization by Wilson et al (to be published)
Collection: other
